Pathway figure: Antitumor mechanisms of tumor-targeting bacteria
Paper: Engineered bacteria for cancer therapy: Advancements, challenges, and future directions. Minggui Wang, et al. Chin Med J (Engl). 2025 Nov 17;138(24). PMC12721796, F1
Text mining of the figure suggests these Homo sapiens genes: IFNG, CAT, TLR4

Caption: Antitumor mechanisms of tumor-targeting bacteria. Bacterial species employ distinct and shared intrinsic mechanisms to combat cancer. Salmonella directly induces cancer cell death through apoptosis, autophagy, and cell rupture. It upregulates Cx43, facilitating bacterial-induced gap junctions between tumor cells and DCs, thereby enhancing the cross-presentation of tumor antigens and reducing the expression of the immunosuppressive enzyme IDO. LPS from Salmonella stimulate IL-1β secretion by macrophages and DCs in tumor sites, driving antitumor responses. In addition, Salmonella induces TNF-α secretion via the CD14/TLR4/MyD88 pathway, disrupting tumor vasculature. Its flagellin activates antitumor responses in CD8+ T-cells and NK cells, reduces Tregs, and directly inhibits tumor proliferation through TLR5 signaling. Clostridium spp. secrete exotoxins that disrupt cancer cell membranes and essential cellular processes, leading to cell death. Clostridium infections recruit CD8+ T-cells, granulocytes, and macrophages to tumor sites and induce neutrophil-mediated secretion of TNF-TRAIL. Listeria spp. target tumor cells directly or via immunosuppressive MDSCs. Tumor reduction by Listeria involves ROS-mediated cytotoxicity and enhanced T-cell responses to bacterial antigens. Listeria also converts a subset of MDSCs into an immune-stimulating phenotype that produces IL-12, which amplifies T-cell and NK cell responses. Probiotic bacteria generate short-chain fatty acids that promote cancer cell apoptosis and exhibit immunomodulatory effects by interacting with diverse immune cells. CD8+: Cluster of differentiation 8-positive; CD14: Cluster of differentiation 14; Clostridium spp.: Clostridium species; Cx43: Connexin 43; DC: Dendritic cell; IDO: Indoleamine 2,3-dioxygenase; IFN-γ: Interferon-gamma; IL-12: Interleukin-12; IL-1β: Interleukin-1 beta; Listeria spp.: Listeria species; LPS: Lipopolysaccharide; MDSC: Myeloid-derived suppressor cell; MyD88: Myeloid differentiation primary response 88; NK Cell: Natural killer cell; PMN: Polymorphonuclear cell; ROS: Reactive oxygen species; SCFA: Short-chain fatty acid; TLR5: Toll-like receptor 5; TNF-α: Tumor necrosis factor-alpha; TRAIL: TNF-related apoptosis-inducing ligand; Treg Cell: Regulatory T cell
